# (3R)-3-Isocyanobutanoyl-[acyl-carrier protein]
KEGG compound C23044

[Reactions]
* 2 (3R)-3-Isocyanobutanoyl-[acyl-carrier protein] + L-Lysyl-[L-lysyl-carrier protein] + 2 NADPH <=> (3R)-N-[(2S)-1-Hydroxy-6-[(3R)-3-isocyanobutanamido]hexan-2-yl]-3-isocyanobutanamide + [L-Lysyl-carrier protein] + 2 Acyl-carrier protein + 2 NADP+ (R13508, EC 2.3.1.329)
